# HutC - Xanthomonadales

Organism: Xanthomonadales
Source: RegPrecise 3
Regulator type: Transcription factor
Regulation mode: repressor
Genomes: Xanthomonas campestris pv. campestris str. ATCC 33913 (6 genes); Stenotrophomonas maltophilia K279a (6 genes); Xanthomonas axonopodis pv. citri str. 306 (5 genes)
Most common sites: TGATATGTATATACAATAGA, TCTATTGTATATACATATCA, TATATTGTATAGACATATAA, TTATATGTCTATACAATATA

Regulated gene orthologs, most conserved first:
- hutF (Formiminoglutamic iminohydrolase (EC 3.5.3.13)): 3 of 3 genomes (XCC1580, Smlt3106, XAC1639)
- hutI (Imidazolonepropionase (EC 3.5.2.7)): 3 of 3 genomes (XCC1581, Smlt3107, XAC1638)
- hutH (Histidine ammonia-lyase (EC 4.3.1.3)): 3 of 3 genomes (XCC1579, Smlt3108, XAC1637)
- hutG (N-formylglutamate deformylase (EC 3.5.1.68)): 3 of 3 genomes (XCC1578, Smlt3109, XAC1636)
- hutU (Urocanate hydratase (EC 4.2.1.49)): 3 of 3 genomes (XCC1577, Smlt3110, XAC1635)
- hutC (Histidine utilization repressor): 2 of 3 genomes (XCC1582, Smlt3105)

Biological process: Histidine utilization
Effector: cis-Urocanic acid
Regulator family: GntR/Others
